Reaction: Phosphoenolpyruvate + Sulfite <-> (2R)-2-Phospho-3-sulfolactate (SABIO-RK)

Methanocaldococcus jannaschii: phosphosulfolactate synthase (EC 4.4.1.19), comA (Q57703). Source: Identification of coenzyme M biosynthetic phosphosulfolactate synthase: a new family of sulfonate-biosynthesizing enzymes (PMID 11830598).
  - Sulfite + Phosphoenolpyruvate => (2R)-2-Phospho-3-sulfolactate; cofactor Mg2+; rate law Substrate inhibition; recombinant; pH 7.2, 70 °C; concentration(Phosphoenolpyruvate) 0 to 0.014 M, concentration(Sulfite) 0.0015 M, Vmax 0.00065 mol s^-1 g^-1, concentration(Mg2+) 0.01 to 0.02 M, concentration(unknown compound) 0.008 mg/ml, Ki(Phosphoenolpyruvate) 0.0019 M, Km(Phosphoenolpyruvate) 0.0098 M
  - Sulfite + Phosphoenolpyruvate => (2R)-2-Phospho-3-sulfolactate; cofactor Mg2+; rate law Michaelis-Menten; recombinant; pH 7.2, 70 °C; concentration(unknown compound) 0.008 mg/ml, Km(Phosphoenolpyruvate) 0.0009 ± 0.0002 M, concentration(Mg2+) 0.01 to 0.02 M, Vmax 0.00015 ± 1e-05 mol s^-1 g^-1, concentration(Phosphoenolpyruvate) 0 to 0.0036 M, concentration(Sulfite) 0.0015 M
  - Phosphoenolpyruvate + Sulfite => (2R)-2-Phospho-3-sulfolactate; cofactor Mg2+; rate law Substrate inhibition; recombinant; pH 8, 70 °C; concentration(Mg2+) 0.01 M, concentration(unknown compound) 0.008 mg/ml, concentration(Phosphoenolpyruvate) 0.002 M, Ki(Sulfite) 0.003 M, Vmax 0.00055 mol s^-1 g^-1, concentration(Sulfite) 0 to 0.005 M, Km(Sulfite) 0.002 M
  - Sulfite + Phosphoenolpyruvate => (2R)-2-Phospho-3-sulfolactate; cofactor Mg2+; rate law Michaelis-Menten; recombinant; pH 8, 70 °C; kcat 8.5 s^-1, concentration(Sulfite) 0 to 0.002 M, concentration(Phosphoenolpyruvate) 0.002 M, concentration(unknown compound) 0.008 mg/ml, concentration(Mg2+) 0.01 M, Km(Sulfite) 0.001 ± 0.0002 M, Vmax 0.0003 ± 3.333e-05 mol s^-1 g^-1
  - Sulfite + Phosphoenolpyruvate => (2R)-2-Phospho-3-sulfolactate; cofactor Mg2+; rate law Substrate inhibition; recombinant; pH 7.6, 70 °C; Km(Mg2+) 0.0042 M, Ki(Mg2+) 0.001 M, Vmax 0.0002167 mol s^-1 g^-1, concentration(Mg2+) 0 to 0.02 M, concentration(unknown compound) 0.016 mg/ml, concentration(Phosphoenolpyruvate) 0.0026 M, concentration(Sulfite) 0.001 M
  - Phosphoenolpyruvate + Sulfite => (2R)-2-Phospho-3-sulfolactate; cofactor Mg2+; rate law Michaelis-Menten; recombinant; pH 7.6, 70 °C; Km(Mg2+) 0.002 M, concentration(Mg2+) 0 to 0.005 M, concentration(unknown compound) 0.016 mg/ml, Vmax 0.0001333 mol s^-1 g^-1, concentration(Sulfite) 0.001 M, concentration(Phosphoenolpyruvate) 0.0026 M